Regulated entity: PTTG1
Type: protein
Organism: Homo sapiens
Identifier: O95997
Protein name: Securin

Curated causal relations that act on it:
- PPP2CA (Serine/threonine-protein phosphatase 2A catalytic subunit alpha isoform) stabilizes PTTG1 by dephosphorylation at Ser87 (PLKQKQPsFSAKKMT), Ser31 (LKLGSGPsIKALDGR), Thr66 (ATRKALGtVNRATEK), Ser89 (KQKQPSFsAKKMTEK).
  Evidence (PMID 24781523; Homo sapiens, HeLa cell): CaMKII phosphorylates securin at PP2A substrate site(s).Securin is destabilized by phosphorylation and stabilized by PP2A-dependent dephosphorylation on separase
- CDK1 (Cyclin-dependent kinase 1) up-regulates PTTG1 by phosphorylation at Ser165 (LFQLGPPsPVKMPSP).
  Evidence (PMID 10656688; Homo sapiens): Hpttg is phosphorylated by cdc2 at ser165 these results suggest that hpttg is induced by, and may have a role in, regulatory pathways involved in the control of cell proliferation.
- ERK1/2 (protein family: MAPK3, MAPK1) up-regulates PTTG1 by phosphorylation.
  Evidence (PMID 10906323; Homo sapiens; inferred from 70% family members): Pttg is phosphorylated in vitro on ser(162) by map kinase and this phosphorylation site plays an essential role in pttg transactivation function.
- Gbeta (protein family: GNB5, GNB3, GNB1, GNB2, GNB4) up-regulates PTTG1 by phosphorylation.
  Evidence (PMID 10906323; Homo sapiens; inferred from 70% family members): Pttg is phosphorylated in vitro on ser(162) by map kinase and this phosphorylation site plays an essential role in pttg transactivation function.
- MAPK1 (Mitogen-activated protein kinase 1) up-regulates PTTG1 by phosphorylation at Ser165 (LFQLGPPsPVKMPSP).
  Evidence (PMID 10906323; Homo sapiens): Pttg is phosphorylated in vitro on ser(162) by map kinase and this phosphorylation site plays an essential role in pttg transactivation function.
- MAPK3 (Mitogen-activated protein kinase 3) up-regulates PTTG1 by phosphorylation at Ser165 (LFQLGPPsPVKMPSP).
  Evidence (PMID 10906323; Homo sapiens): Pttg is phosphorylated in vitro on ser(162) by map kinase and this phosphorylation site plays an essential role in pttg transactivation function.
- CAMK2A (Calcium/calmodulin-dependent protein kinase type II subunit alpha) destabilizes PTTG1 by phosphorylation at Thr66 (ATRKALGtVNRATEK), Ser87 (PLKQKQPsFSAKKMT), Ser89 (KQKQPSFsAKKMTEK), Ser31 (LKLGSGPsIKALDGR).
  Evidence (PMID 24781523; Homo sapiens, HeLa cell): CaMKII phosphorylates securin at PP2A substrate site(s).Securin is destabilized by phosphorylation and stabilized by PP2A-dependent dephosphorylation on separase
- GSK3B (Glycogen synthase kinase-3 beta) destabilizes PTTG1 by phosphorylation at Ser184 (NLLQSPSsILSTLDV), Ser183 (SNLLQSPsSILSTLD).
  Evidence (PMID 21757741; Homo sapiens, HeLa cell): Here, we demonstrate that glycogen synthase kinase-3β (GSK3β) phosphorylates securin to promote its proteolysis via SCF(βTrCP) E3 ubiquitin ligase.
- GSK3B (Glycogen synthase kinase-3 beta) down-regulates the activity of PTTG1 by phosphorylation.
  Evidence (PMID 21757741; Homo sapiens): Glycogen synthase kinase-3beta (GSK3beta) negatively regulates PTTG1 and human securin protein stability, and GSK3beta inactivation correlates with securin accumulation in breast tumors. Here, we demonstrate that glycogen synthase kinase-3β (GSK3β) phosphorylates securin to promote its proteolysis via SCF(βTrCP) E3 ubiquitin ligase.
- UBE4B (Ubiquitin conjugation factor E4 B) destabilizes PTTG1 by polyubiquitination.
  Evidence (PMID 15611659; Homo sapiens): We further demonstrate that Ufd2 directly and efficiently ubiquitylates securin in vitro and is required for securin polyubiquitylation in vivo. This is the first description of a physiologic substrate for Ufd2, establishing this E4 enzyme as an important regulator of chromosome condensation and separation during mitosis in human cells.
- APC-c (complex: CDC27, CDC16, CDC26, ANAPC13, ANAPC1, ANAPC11, CDC23, ANAPC7, ANAPC5, ANAPC4, ANAPC2, ANAPC10) destabilizes PTTG1 by ubiquitination.
  Evidence (PMID 21596315): Complexed with the activator proteins CDC20 or CDH1 (Fang et al., 1998, Visintin et al., 1997), the APC/C recognizes, ubiquitinates, and targets for proteasomal degradation a multitude of cell cycle regulators containing KEN or D box degrons, including securin, cyclin A, and cyclin B.